RPS6KB2 (ribosomal protein S6 kinase B2)
Homo sapiens, PhosphoSitePlus kinase-substrate dataset

Notation: residue and position, then seven residues on each side, with modifiable residues in lower case

Substrates (7):
- HNRNPA1 (heterogeneous nuclear ribonucleoprotein A1): S4 ____MsksEsPkEPE (in vivo and in vitro); S6 __MsksEsPkEPEQL (in vivo and in vitro)
- EEF2K (eukaryotic elongation factor 2 kinase): S366 sPQVRtLsGSRPPLL (in vitro)
- TARBP2 (TARBP2 subunit of RISC loading complex): S283 ILSLRsCsLGsLGAL (in vitro)
- KRT18 (keratin 18): S53 IsVsrstsFrGGMGs (in vitro)
- RICTOR (RPTOR independent companion of MTOR complex 2): T1135 NRRIRtLtEPsVDFN in RICTOR_phospho (in vitro)
- GSK3B (glycogen synthase kinase 3 beta): S9 SGRPRttsFAEsCkP (in vitro)
- HSPB1 (heat shock protein family B (small) member 1): S82 RALsRQLssGVsEIr (in vivo); S78 PAysRALsRQLssGV (in vivo)
